Organism: Burkholderia pseudomallei (strain 1710b)

Sub-pathway: GMP from XMP (L-Gln route)
Step 1 of 1: GMP synthase [glutamine-hydrolyzing], gene guaA (BURPS1710b_2546), UniProt Q3JR65, EC 6.3.5.2
  XMP + L-glutamine + ATP + H2O = GMP + L-glutamate + AMP + diphosphate + 2 H(+) [RHEA:11680]
  Evidence for the pathway: by sequence model

Pathway: GMP biosynthesis (purine metabolism) in Burkholderia pseudomallei (strain 1710b).
